HAGH
Organism: Homo sapiens

Complexes listed under this subunit:
1. HAGH x2 [PDB; PDB:1qh5, PDB:1qh3]